Events in order:
1. Molecular initiating event: Activation, AhR [molecular level]
2. Key event: Altered gene expression, NRF2 dependent antioxidant pathway [molecular level]
3. Key event: Increase, Cell Proliferation [cellular level]
4. Key event: Lung cancer [organ level]

Name: Aryl hydrocarbon receptor activation leading to lung cancer through sustained NRF2 toxicity pathway
Adverse outcome pathway 420, AOP-Wiki. Short name: AHR leading to lung cancer via NRF2 tox path

Evidence for chemical initiation (Activation, AhR):
The AHR can be activated by several structurally diverse chemicals, but binds preferentially to planar halogenated aromatic hydrocarbons and polycyclic aromatic hydrocarbons. Dioxin-like compounds (DLCs), which include polychlorinated dibenzo-p-dioxins (PCDDs), polychlorinated dibenzofurans (PCDFs) and certain polychlorinated biphenyls (PCBs), are among the most potent AHR ligands[38]. Only a subset of PCDD, PCDF and PCB congeners has been shown to bind to the AHR and cause toxic effects to those elicited by TCDD. Until recently, TCDD was considered to be the most potent DLC in birds[39]; however, recent reports indicate that 2,3,4,7,8-pentachlorodibenzofuran (PeCDF) is more potent than TCDD in some species of birds.[40][13][41][21][42][43] When screened for their ability to induce aryl hydrocarbon hydroxylase (AHH) activity, dioxins with chlorine atoms at a minimum of three out of the four lateral ring positions, and with at least one non-chlorinated ring position are the most active[44]. Of the dioxin-like PCBs, non-ortho congeners are the most toxicologically active, while mono-ortho PCBs are generally less potent[45][9]. Chlorine substitution at ortho positions increases the energetic costs of assuming the coplanar conformation required for binding to the AHR [45]. Thus, a smaller proportion of mono-ortho PCB molecules are able to bind to the AHR and elicit toxic effects, resulting in reduced potency of these congeners. Other PCB congeners, such as di-ortho substituted PCBs, are very weak AHR agonists and do not likely contribute to dioxin-like effects [9].
- Contrary to studies of birds and mammals, even the most potent mono-ortho PCBs bind to AhRs of fishes with very low affinity, if at all (Abnet et al 1999; Doering et al 2014; 2015; Eisner et al 2016; Van den Berg et al 1998).
The role of the AHR in mediating the toxic effects of planar hydrophobic contaminants has been well studied, however the endogenous role of the AHR is less clear [1]. Some endogenous and natural substances, including prostaglandin PGG2 and the tryptophan derivatives indole-3-carbinol, 6-formylindolo[3,2-b]carbazole (FICZ) and kynurenic acid can bind to and activate the AHR. [6][46][47][48][49] The AHR is thought to have important endogenous roles in reproduction, liver and heart development, cardiovascular function, immune function and cell cycle regulation [50][38][51][52][53][54][46][55][56][57] and activation of the AHR by DLCs may therefore adversely affect these processes.